Relations of Homo sapiens OR51E1 in Comparative Toxicogenomics Database, through Pathway Commons
Pathway Commons computed the links between genes from records about chemicals. Many just mean that two genes share a chemical or a treatment in the cited papers.

OR51E1 is affected by CGP 52608 [PMID 28238834]; aflatoxin B1 [PMID 27153756]; aldehyde [PMID 25014914]; benzo[a]pyrene [PMID 27901495]; butanal [PMID 26079696]; crocidolite asbestos [PMID 17331233]; nickel atom [PMID 25583101]; pentanal [PMID 26079696]; propanal [PMID 26079696]; silicon dioxide [PMID 25895662].
OR51E1 is in a complex with RORA.